guanylate cyclase soluble subunit alpha
KEGG ortholog K12318
Symbol: GUCY1A
EC: 4.6.1.2

Reactions catalysed
GTP <=> 3',5'-Cyclic GMP + Diphosphate (R00434)

Pathways
Purine metabolism (map00230)
Metabolic pathways (map01100)
cGMP-PKG signaling pathway (map04022)
Vascular smooth muscle contraction (map04270)
Gap junction (map04540)
Platelet activation (map04611)
Circadian entrainment (map04713)
Long-term depression (map04730)
Oxytocin signaling pathway (map04921)
Renin secretion (map04924)
Salivary secretion (map04970)

Diseases
Moyamoya disease (H01396)

Functional classification
Enzymes > 4. Lyases > 4.6  Phosphorus-oxygen lyases > 4.6.1  Phosphorus-oxygen lyases (only sub-subclass identified to date) > 4.6.1.2  guanylate cyclase

Genes in model organisms
Homo sapiens (human): GUCY1A2, GUCY1A1
Mus musculus (house mouse): Gucy1a2, Gucy1a1
Drosophila melanogaster (fruit fly): Gycalpha99B
Rattus norvegicus (rat): Gucy1a1, Gucy1a2
Danio rerio (zebrafish): gucy1a2, gucy1a1

Cross-references
GO: 0004383

References
Harteneck C et al. Molecular cloning and expression of a new alpha-subunit of soluble guanylyl cyclase. Interchangeability of the alpha-subunits of the enzyme. FEBS Lett 292:217-22 (1991) PMID:1683630
